Pathway figure: A Lipidomic Perspective on Inflammatory Macrophage Eicosanoid Signaling
Paper: A Lipidomic Perspective on Inflammatory Macrophage Eicosanoid Signaling. Paul C. Norris, et al. Adv Biol Regul. ;0:99-110. PMC3946543, F4
Automatic matches of the figure's words to Homo sapiens gene names (unchecked): PGD, MT-CO2, XS, C2

Caption: (a) RPM, (b) TGEM, (c) BMDM, and (d) RAW macrophages express different proportions of TBXS, PGIS, PGDS (H-PGDS), and induced PGES (mPGES-1) that result in a close correlation with metabolite proportions, but only in cells that lack PGIS. Area of circles and squares represent percentage of total metabolites and enzyme transcripts after 8 hours KLA stimulation, respectively. COX-2 is dominant over COX-1 in this scenario, where PGIS possesses the most efficient coupling. Figure is from () and reprinted with permission.
